Curated chemical-gene interactions, Comparative Toxicogenomics Database (part 3 of 5)
Organism: Homo sapiens

- Calcium affects the reaction [MYL2 gene SNP affects the abundance of the compound] (PMID 28212632)
- MYL2 gene SNP affects the abundance of the compound (PMID 28212632)
- [lead acetate results in increased abundance of the compound] which results in decreased expression of NDUFB8 protein (PMID 36096218)
- Ascorbic Acid promotes the reaction [[lead acetate results in increased abundance of the compound] which results in increased expression of NFE2L2 mRNA] (PMID 31610155)
- [lead acetate results in increased abundance of the compound] inhibits the reaction [Ascorbic Acid results in increased expression of NFE2L2 protein] (PMID 31610155)
- [lead acetate results in increased abundance of the compound] inhibits the reaction [Rosmarinic Acid results in increased expression of NFE2L2 protein] (PMID 31610155)
- [lead acetate results in increased abundance of the compound] which affects the localization of NFE2L2 protein (PMID 39032614)
- [[lead acetate results in increased abundance of the compound] which co-treated with Rutin] affects the localization of NFE2L2 protein (PMID 39032614)
- [lead acetate results in increased abundance of the compound] which results in increased expression of NFE2L2 mRNA (PMID 31610155)
- NFE2L2 protein affects the reaction [Rutin inhibits the reaction [[lead acetate results in increased abundance of the compound] which results in increased expression of TNF mRNA]] (PMID 39032614)
- NFE2L2 protein affects the reaction [Rutin inhibits the reaction [[lead acetate results in increased abundance of the compound] which results in increased expression of TNF protein]] (PMID 39032614)
- Rosmarinic Acid affects the reaction [[lead acetate results in increased abundance of the compound] which results in increased expression of NFE2L2 mRNA] (PMID 31610155)
- [the compound co-treated with amyloid beta-protein (1-40) co-treated with amyloid beta-protein (25-35)] results in increased expression of NOS2 mRNA (PMID 38700421)
- [the compound co-treated with amyloid beta-protein (1-40) co-treated with amyloid beta-protein (25-35)] results in increased expression of NOS2 protein (PMID 38700421)
- [the compound co-treated with amyloid beta-protein (1-40)] results in increased expression of NOS2 protein (PMID 38700421)
- [the compound co-treated with amyloid beta-protein (25-35)] results in increased expression of NOS2 mRNA (PMID 38700421)
- [the compound co-treated with amyloid beta-protein (25-35)] results in increased expression of NOS2 protein (PMID 38700421)
- Ascorbic Acid inhibits the reaction [[lead acetate results in increased abundance of the compound] which results in decreased expression of NQO1 mRNA] (PMID 31610155)
- [lead acetate results in increased abundance of the compound] which results in decreased expression of NQO1 mRNA (PMID 31610155)
- [lead acetate results in increased abundance of the compound] which results in increased expression of NQO1 mRNA (PMID 39032614)
- Rosmarinic Acid inhibits the reaction [[lead acetate results in increased abundance of the compound] which results in decreased expression of NQO1 mRNA] (PMID 31610155)
- Rutin promotes the reaction [[lead acetate results in increased abundance of the compound] which results in increased expression of NQO1 mRNA] (PMID 39032614)
- OGG1 gene polymorphism affects the susceptibility to the compound (PMID 22466227)
- [lead acetate results in increased abundance of the compound] which results in increased expression of OLIG1 mRNA (PMID 32458983)
- [lead acetate results in increased abundance of the compound] which results in increased expression of OLIG2 mRNA (PMID 32458983)
- [ORAI1 protein binds to STIM1 protein] which results in increased transport of and affects the susceptibility to the compound (PMID 19429662)
- ORM1 protein binds to the compound (PMID 23896426)
- ORM2 protein binds to the compound (PMID 23896426)
- [the compound co-treated with Cadmium co-treated with Mercury co-treated with Copper co-treated with Zinc co-treated with Manganese co-treated with Chromium co-treated with Nickel] results in increased cleavage of PARP1 protein (PMID 29115570)
- Luteolin inhibits the reaction [[the compound co-treated with Cadmium co-treated with Mercury co-treated with Copper co-treated with Zinc co-treated with Manganese co-treated with Chromium co-treated with Nickel] results in increased cleavage of PARP1 protein] (PMID 29115570)
- [lead acetate results in increased abundance of the compound] which results in increased expression of PDGFRA mRNA (PMID 32458983)
- [amyloid beta-protein (1-40) co-treated with amyloid beta-protein (25-35)] promotes the reaction [[lead acetate results in increased abundance of the compound] which results in decreased expression of PINK1 protein] (PMID 35300571)
- [amyloid beta-protein (1-40) co-treated with [lead acetate results in increased abundance of the compound]] results in decreased expression of PINK1 mRNA (PMID 35300571)
- amyloid beta-protein (1-40) promotes the reaction [[lead acetate results in increased abundance of the compound] which results in decreased expression of PINK1 protein] (PMID 35300571)
- [[amyloid beta-protein (25-35) co-treated with amyloid beta-protein (1-40)] co-treated with [lead acetate results in increased abundance of the compound]] results in decreased expression of PINK1 mRNA (PMID 35300571)
- [amyloid beta-protein (25-35) co-treated with [lead acetate results in increased abundance of the compound]] results in decreased expression of PINK1 mRNA (PMID 35300571)
- amyloid beta-protein (25-35) promotes the reaction [[lead acetate results in increased abundance of the compound] which results in decreased expression of PINK1 protein] (PMID 35300571)
- [lead acetate results in increased abundance of the compound] which results in decreased expression of PINK1 mRNA (PMID 35300571)
- [lead acetate results in increased abundance of the compound] which results in decreased expression of PINK1 protein (PMID 35300571)
- PIP protein binds to the compound (PMID 23896426)
- the compound inhibits the reaction [POMC protein modified form results in increased secretion of Hydrocortisone] (PMID 22112310)
- PON1 gene SNP results in increased susceptibility to the compound (PMID 16882531)
- PPIF protein affects the reaction [[lead acetate results in increased abundance of the compound] which results in decreased expression of SLC2A1 mRNA] (PMID 31874198)
- PPIF protein affects the reaction [[lead acetate results in increased abundance of the compound] which results in decreased expression of SLC2A1 protein] (PMID 31874198)
- PPIF protein affects the reaction [[lead acetate results in increased abundance of the compound] which results in decreased expression of SLC2A3 mRNA] (PMID 31874198)
- PPIF protein affects the reaction [[lead acetate results in increased abundance of the compound] which results in decreased expression of SLC2A3 protein] (PMID 31874198)
- PPIF protein affects the reaction [[lead acetate results in increased abundance of the compound] which results in decreased phosphorylation of RPTOR protein] (PMID 31874198)
- PPIF protein affects the susceptibility to the compound (PMID 31874198)
- [[amyloid beta-protein (25-35) co-treated with amyloid beta-protein (1-40)] co-treated with [lead acetate results in increased abundance of the compound]] results in decreased expression of PRKN protein (PMID 35300571)
- [[lead acetate results in increased abundance of the compound] co-treated with [amyloid beta-protein (1-40) co-treated with amyloid beta-protein (25-35)]] results in decreased expression of PRKN mRNA (PMID 35300571)
- [[lead acetate results in increased abundance of the compound] which co-treated with amyloid beta-protein (1-40)] results in decreased expression of PRKN mRNA (PMID 35300571)
- [[lead acetate results in increased abundance of the compound] which co-treated with amyloid beta-protein (1-40)] results in decreased expression of PRKN protein (PMID 35300571)
- [[lead acetate results in increased abundance of the compound] which co-treated with amyloid beta-protein (25-35)] results in decreased expression of PRKN mRNA (PMID 35300571)
- [[lead acetate results in increased abundance of the compound] which co-treated with amyloid beta-protein (25-35)] results in decreased expression of PRKN protein (PMID 35300571)
- [lead acetate results in increased abundance of the compound] which results in decreased expression of PRKN mRNA (PMID 35300571)
- the compound inhibits the reaction [[Progesterone co-treated with Estrogens] results in increased secretion of PRL protein] (PMID 32004626)
- [the compound co-treated with amyloid beta-protein (1-40) co-treated with amyloid beta-protein (25-35)] results in increased expression of PTGS2 mRNA (PMID 38700421)
- [the compound co-treated with amyloid beta-protein (1-40) co-treated with amyloid beta-protein (25-35)] results in increased expression of PTGS2 protein (PMID 38700421)
- [the compound co-treated with amyloid beta-protein (1-40)] results in increased expression of PTGS2 protein (PMID 38700421)
- [the compound co-treated with amyloid beta-protein (25-35)] results in increased expression of PTGS2 mRNA (PMID 38700421)
- [the compound co-treated with amyloid beta-protein (25-35)] results in increased expression of PTGS2 protein (PMID 38700421)
- PZP protein binds to the compound (PMID 23896426)
- [lead acetate results in increased abundance of the compound] which results in decreased phosphorylation of RPTOR protein (PMID 31874198)
- S100A9 protein binds to the compound (PMID 23896426)
- [lead acetate results in increased abundance of the compound] which results in decreased expression of SDHB protein (PMID 36096218)
- SELENOP protein binds to the compound (PMID 23896426)
- SERPINA1 protein binds to the compound (PMID 23896426)
- SERPINA3 protein binds to the compound (PMID 23896426)
- SERPINB3 protein binds to the compound (PMID 23896426)
- SLC11A2 gene SNP affects the abundance of the compound (PMID 25483413)
- SLC11A2 protein results in increased transport of the compound (PMID 19913089)
- [lead acetate results in increased abundance of the compound] which results in decreased expression of SLC2A1 mRNA (PMID 31874198)
- [lead acetate results in increased abundance of the compound] which results in decreased expression of SLC2A1 protein (PMID 31874198)
- [lead acetate results in increased abundance of the compound] which results in decreased expression of SLC2A3 mRNA (PMID 31874198)
- [lead acetate results in increased abundance of the compound] which results in decreased expression of SLC2A3 protein (PMID 31874198)
- [the compound co-treated with N,N'-Bis(2-mercaptoethyl)isophthalamide] results in increased expression of SLC40A1 protein (PMID 34165617)
- SLC4A7 affects the abundance of and affects the transport of the compound (PMID 17687451)
- SMR3B protein binds to the compound (PMID 23896426)
- Ascorbic Acid inhibits the reaction [[lead acetate results in increased abundance of the compound] which results in decreased expression of SOD1 mRNA] (PMID 31610155)
- [lead acetate results in increased abundance of the compound] which results in decreased expression of SOD1 mRNA (PMID 31610155)
- [lead acetate results in increased abundance of the compound] which results in increased expression of SOD1 mRNA (PMID 37325564)
- Rosmarinic Acid inhibits the reaction [[lead acetate results in increased abundance of the compound] which results in decreased expression of SOD1 mRNA] (PMID 31610155)
- Ascorbic Acid inhibits the reaction [[lead acetate results in increased abundance of the compound] which results in decreased expression of SOD2 mRNA] (PMID 31610155)
- [lead acetate results in increased abundance of the compound] which results in decreased expression of SOD2 mRNA (PMID 31610155)
- Rosmarinic Acid inhibits the reaction [[lead acetate results in increased abundance of the compound] which results in decreased expression of SOD2 mRNA] (PMID 31610155)
- STIM1 mutant form inhibits the reaction [TRPC1 protein results in increased import of the compound] (PMID 24953315)
- Hemin inhibits the reaction [[lead acetate results in increased abundance of the compound] which results in decreased expression of SYN1 protein] (PMID 36096218)
- [lead acetate results in increased abundance of the compound] which results in decreased expression of SYN1 protein (PMID 36096218)
- [lead acetate results in increased abundance of the compound] which results in decreased expression of SYP protein (PMID 31843630)
- Polysaccharides affects the reaction [the compound binds to TF protein modified form] (PMID 21792595)
- TF gene SNP affects the susceptibility to the compound (PMID 23732512)
- TF protein binds to the compound (PMID 23896426)
- 2-(2-amino-3-methoxyphenyl)-4H-1-benzopyran-4-one inhibits the reaction [the compound results in increased expression of and results in increased stability of TNF mRNA] (PMID 21377791)
- 2-(2-amino-3-methoxyphenyl)-4H-1-benzopyran-4-one promotes the reaction [SB 203580 inhibits the reaction [the compound results in increased expression of and results in increased stability of TNF mRNA]] (PMID 21377791)
- Copper inhibits the reaction [the compound results in increased expression of and results in increased secretion of TNF protein] (PMID 29028684)
- [lead acetate results in increased abundance of the compound] which results in increased expression of TNF mRNA (PMID 39032614)
- [lead acetate results in increased abundance of the compound] which results in increased expression of TNF protein (PMID 39032614)
- [lead nitrate results in increased abundance of the compound] which results in increased secretion of TNF protein (PMID 39579145)
- the compound results in increased expression of and results in increased secretion of TNF protein (PMID 29028684)
- the compound results in increased expression of and results in increased stability of TNF mRNA (PMID 21377791)
- Rutin inhibits the reaction [[lead acetate results in increased abundance of the compound] which results in increased expression of TNF mRNA] (PMID 39032614)
- Rutin inhibits the reaction [[lead acetate results in increased abundance of the compound] which results in increased expression of TNF protein] (PMID 39032614)
- SB 203580 inhibits the reaction [the compound results in increased expression of and results in increased stability of TNF mRNA] (PMID 21377791)
- SB 203580 promotes the reaction [2-(2-amino-3-methoxyphenyl)-4H-1-benzopyran-4-one inhibits the reaction [the compound results in increased expression of and results in increased stability of TNF mRNA]] (PMID 21377791)
- TNF gene SNP affects the reaction [the compound results in increased expression of and results in increased secretion of TNF protein] (PMID 29028684, 29028684)
- TNF gene SNP affects the susceptibility to the compound (PMID 29028684)
- [lead nitrate results in increased abundance of the compound] which results in increased expression of TP53 mRNA (PMID 30738203)
- titanium dioxide inhibits the reaction [[lead nitrate results in increased abundance of the compound] which results in increased expression of TP53 mRNA] (PMID 30738203)
- TRPC1 protein results in increased import of the compound (PMID 24953315)
- TRPV5 gene SNP affects the susceptibility to the compound (PMID 30666830)
- [lead acetate results in increased abundance of the compound] which results in decreased expression of UQCRC2 protein (PMID 36096218)
- VDR gene polymorphism affects the abundance of the compound (PMID 19515364, 20692022, 23433214)
- VDR gene polymorphism affects the susceptibility to the compound (PMID 16487505, 22466227, 25963508)
- VDR gene polymorphism results in increased susceptibility to the compound (PMID 22101007)
- VDR gene SNP results in increased susceptibility to the compound (PMID 32340109)
- VDR polymorphism affects the susceptibility to the compound (PMID 11049814)
- VDR protein affects the susceptibility to the compound (PMID 22101007)
- XPO5 gene SNP affects the susceptibility to the compound (PMID 28042866)
- XRCC4 gene polymorphism affects the susceptibility to the compound (PMID 22466227)

Effects on cell and tissue processes:
- [lead acetate results in increased abundance of the compound] which results in increased activation of cysteine-type endopeptidase activity involved in apoptotic process, in Neurons, Cell Line, Tumor (PMID 31874198)
- PPIF protein affects the reaction [[lead acetate results in increased abundance of the compound] which results in increased activation of cysteine-type endopeptidase activity involved in apoptotic process], in Neurons, Cell Line, Tumor (PMID 31874198)
- [the compound co-treated with APP protein modified form] results in decreased activation of protein kinase A activity, in Neurons, Cell Line, Tumor (PMID 22610977)
- the compound results in decreased activation of protein kinase A activity, in Neurons, Cell Line, Tumor (PMID 22610977)
- [the compound co-treated with APP protein modified form] results in decreased activation of protein kinase C activity, in Neurons, Cell Line, Tumor (PMID 22610977)
- the compound results in decreased activation of protein kinase C activity, in Neurons, Cell Line, Tumor (PMID 22610977)
- the compound results in decreased aerobic respiration, in Osteoblasts, Mitochondria (PMID 31756223)
- the compound results in increased aggressive behavior (PMID 34728761)
- the compound affects amine metabolic process, in Brain (PMID 19590687)
- [lead acetate results in increased abundance of the compound] which results in increased apoptotic process, in Neurons, Cell Line, Tumor (PMID 31874198)
- [the compound co-treated with Cadmium co-treated with Mercury co-treated with Copper co-treated with Zinc co-treated with Manganese co-treated with Chromium co-treated with Nickel] results in increased apoptotic process, in Hepatocytes, Cell Line (PMID 29115570)
- the compound inhibits the reaction [[Progesterone co-treated with Estrogens] results in increased apoptotic process], in Endometrium, Stromal Cells, Cells, Cultured (PMID 32004626)
- the compound results in increased apoptotic process, in Embryoid Bodies, Cell Line (PMID 37467947)
- the compound results in increased apoptotic process, in Induced Pluripotent Stem Cells, Cell Line (PMID 37467947)
- Luteolin inhibits the reaction [[the compound co-treated with Cadmium co-treated with Mercury co-treated with Copper co-treated with Zinc co-treated with Manganese co-treated with Chromium co-treated with Nickel] results in increased apoptotic process], in Hepatocytes, Cell Line (PMID 29115570)
- PPIF protein affects the reaction [[lead acetate results in increased abundance of the compound] which results in increased apoptotic process], in Neurons, Cell Line, Tumor (PMID 31874198)
- [lead acetate results in increased abundance of the compound] which affects ATP biosynthetic process, in Neurons, Cell Line, Tumor (PMID 31874198)
- [[lead acetate results in increased abundance of the compound] which affects ATP biosynthetic process] which results in decreased abundance of Adenosine Triphosphate, in Neurons, Cell Line, Tumor (PMID 31874198)
- PPIF protein affects the reaction [[[lead acetate results in increased abundance of the compound] which affects ATP biosynthetic process] which results in decreased abundance of Adenosine Triphosphate], in Neurons, Cell Line, Tumor (PMID 31874198)
- ATF5 protein affects the reaction [[[lead acetate results in increased abundance of the compound] which affects ATP metabolic process] which results in decreased abundance of Adenosine Triphosphate], in Neurons, Cell Line, Tumor (PMID 39547369)
- [lead acetate results in increased abundance of the compound] which affects ATP metabolic process, in Neurons, Cell Line, Tumor (PMID 39547369)
- [[lead acetate results in increased abundance of the compound] which affects ATP metabolic process] which results in decreased abundance of Adenosine Triphosphate, in Neurons, Cell Line, Tumor (PMID 39547369)
- BACH1 gene mutant form inhibits the reaction [[lead acetate results in increased abundance of the compound] which results in decreased axonogenesis], in Cell Line, Tumor, Axons (PMID 36096218)
- Hemin inhibits the reaction [[lead acetate results in increased abundance of the compound] which results in decreased axonogenesis], in Cell Line, Tumor, Axons (PMID 36096218)
- [lead acetate results in increased abundance of the compound] which results in decreased axonogenesis, in Cell Line, Tumor, Axons (PMID 36096218)
- the compound affects behavior (PMID 21510976, 30732589, 31454729)
- the compound affects behavior, in Brain (PMID 20019913, 31513824)
- the compound results in decreased bone development, in Fetus, Femur (PMID 30696509)
- the compound results in decreased brain development, in Brain (PMID 16717205)
- the compound results in decreased calcium import into the mitochondrion, in Neurons, Cell Line, Tumor (PMID 24881885)
- MCU protein inhibits the reaction [the compound results in decreased calcium import into the mitochondrion], in Neurons, Cell Line, Tumor (PMID 24881885)
- Ru 360 promotes the reaction [the compound results in decreased calcium import into the mitochondrion], in Neurons, Cell Line, Tumor (PMID 24881885)
- Spermine inhibits the reaction [the compound results in decreased calcium import into the mitochondrion], in Neurons, Cell Line, Tumor (PMID 24881885)
- [[lead acetate results in increased abundance of the compound] co-treated with [amyloid beta-protein (1-40) co-treated with amyloid beta-protein (25-35)]] results in decreased cardiolipin binding, in Neurons, Cell Line, Tumor, Mitochondria (PMID 35300571)
- [[lead acetate results in increased abundance of the compound] which co-treated with amyloid beta-protein (1-40)] results in decreased cardiolipin binding, in Neurons, Cell Line, Tumor, Mitochondria (PMID 35300571)
- [[lead acetate results in increased abundance of the compound] which co-treated with amyloid beta-protein (25-35)] results in decreased cardiolipin binding, in Neurons, Cell Line, Tumor, Mitochondria (PMID 35300571)
- [lead acetate results in increased abundance of the compound] which results in decreased cardiolipin binding, in Neurons, Cell Line, Tumor, Mitochondria (PMID 35300571)
- the compound affects cartilage homeostasis, in Blood (PMID 21839992)
- the compound results in decreased CD4-positive, alpha-beta intraepithelial T cell differentiation, in Blood (PMID 20109038)
- the compound results in decreased CD8-positive, alpha-beta T cell differentiation, in Blood (PMID 21241821)
- Hydrogen Peroxide promotes the reaction [the compound affects cell death], in Hep G2 Cells (PMID 23578882)
- Hydrogen Peroxide promotes the reaction [the compound affects cell death], in Liver, Cell Line (PMID 23578882)
- the compound affects cell differentiation, in Induced Pluripotent Stem Cells, Cell Line (PMID 37467947)
- [CASK mutant form results in increased susceptibility to the compound] which results in decreased cell population proliferation, in Neuroepithelial Cells, Stem Cells (PMID 37386098)
- the compound inhibits the reaction [[Progesterone co-treated with Estrogens] results in decreased cell population proliferation], in Endometrium, Stromal Cells, Cells, Cultured (PMID 32004626)
- the compound inhibits the reaction [[[Progesterone co-treated with Estrogens] results in decreased cell population proliferation] which results in decreased expression of MKI67 protein], in Endometrium, Stromal Cells, Cells, Cultured (PMID 32004626)
- the compound results in decreased cell population proliferation, in HEK293 Cells (PMID 24953315)
- the compound results in decreased cell population proliferation, in Endometrium, Stromal Cells, Cells, Cultured (PMID 32004626)
- [the compound results in decreased cell population proliferation] which results in decreased expression of MKI67 protein, in Endometrium, Stromal Cells, Cells, Cultured (PMID 32004626)
- TRPC1 protein promotes the reaction [the compound results in decreased cell population proliferation], in HEK293 Cells (PMID 24953315)
- the compound results in increased cell quiescence, in Hematopoietic Stem Cells (PMID 37436718)
- [the compound results in increased negative regulation of canonical Wnt signaling pathway] which results in increased cell quiescence, in Bone Marrow, Hematopoietic Stem Cells (PMID 37436718)
- [lead acetate results in increased abundance of the compound] promotes the reaction [APP protein affects cellular calcium ion homeostasis], in Neurons, Cell Line, Tumor, Intracellular Space (PMID 31843630)
- [lead acetate results in increased abundance of the compound] promotes the reaction [APP protein modified form affects cellular calcium ion homeostasis], in Neurons, Cell Line, Tumor, Intracellular Space (PMID 31843630)
- [lead acetate results in increased abundance of the compound] which affects cellular calcium ion homeostasis, in Neurons, Cell Line, Tumor, Intracellular Space (PMID 31843630)
- [the compound co-treated with APP protein co-treated with APP protein modified form] affects cellular calcium ion homeostasis, in Neurons, Cell Line, Tumor, Intracellular Space (PMID 31843630)
- [[amyloid beta-protein (25-35) co-treated with amyloid beta-protein (1-40)] co-treated with [lead acetate results in increased abundance of the compound]] results in decreased cellular metabolic process, in Neurons, Cell Line, Tumor (PMID 35300571)
- Ascorbic Acid inhibits the reaction [[lead acetate results in increased abundance of the compound] which results in decreased cellular metabolic process], in Hep G2 Cells (PMID 31610155)
- ATF5 protein inhibits the reaction [[lead acetate results in increased abundance of the compound] which results in decreased cellular metabolic process], in Neurons, Cell Line, Tumor (PMID 39547369)
- [ATF5 protein results in decreased susceptibility to [lead acetate results in increased abundance of the compound]] which results in increased cellular metabolic process, in Neurons, Cell Line, Tumor (PMID 39547369)
- [lead acetate results in increased abundance of the compound] promotes the reaction [[Tretinoin co-treated with APP protein co-treated with APP protein modified form] results in decreased cellular metabolic process], in Neurons, Cell Line, Tumor (PMID 31843630)
- [lead acetate results in increased abundance of the compound] promotes the reaction [[Tretinoin co-treated with APP protein modified form] results in decreased cellular metabolic process], in Neurons, Cell Line, Tumor (PMID 31843630)
- [lead acetate results in increased abundance of the compound] promotes the reaction [[Tretinoin co-treated with APP protein] results in decreased cellular metabolic process], in Neurons, Cell Line, Tumor (PMID 31843630)
- [[lead acetate results in increased abundance of the compound] which co-treated with amyloid beta-protein (1-40)] results in decreased cellular metabolic process, in Neurons, Cell Line, Tumor (PMID 35300571)
- [[lead acetate results in increased abundance of the compound] which co-treated with amyloid beta-protein (25-35)] results in decreased cellular metabolic process, in Neurons, Cell Line, Tumor (PMID 35300571)
- [[lead acetate results in increased abundance of the compound] which co-treated with Tretinoin] results in decreased cellular metabolic process, in Neurons, Cell Line, Tumor (PMID 31843630)
- [lead acetate results in increased abundance of the compound] which results in decreased cellular metabolic process, in Hep G2 Cells (PMID 31610155)
- [lead acetate results in increased abundance of the compound] which results in decreased cellular metabolic process, in Neurons, Cell Line, Tumor (PMID 31874198, 35300571, 39032614)
- [the compound co-treated with Cadmium co-treated with Mercury co-treated with Copper co-treated with Zinc co-treated with Manganese co-treated with Chromium co-treated with Nickel] results in decreased cellular metabolic process, in Hepatocytes, Cell Line (PMID 29115570)
- [lead nitrate results in increased abundance of the compound] inhibits the reaction [Aldosterone results in decreased cellular metabolic process], in Liver, Cell Line, Tumor (PMID 29957541)
- the compound results in decreased cellular metabolic process, in Neuroglia, Cell Line, Tumor (PMID 34165617)
- the compound results in decreased cellular metabolic process, in Microglia, Cell Line, Transformed (PMID 38700421)
- the compound results in increased cellular metabolic process, in Endometrium, Stromal Cells, Cells, Cultured (PMID 32004626)
- the compound results in increased cellular metabolic process, in Endometrium, Epithelial Cells, Cells, Cultured (PMID 32004626)
- Luteolin inhibits the reaction [[the compound co-treated with Cadmium co-treated with Mercury co-treated with Copper co-treated with Zinc co-treated with Manganese co-treated with Chromium co-treated with Nickel] results in decreased cellular metabolic process], in Hepatocytes, Cell Line (PMID 29115570)

Compound: Lead (MeSH D007854)
